Source: MetaCyc pathway diagram

Processes:
1. 2 coniferyl alcohol + hydrogen peroxide => 2 coniferyl alcohol radical + 2 H2O
2. 2 coniferyl alcohol radical => (-)-pinoresinol
3. NADPH + (-)-pinoresinol + H+ => NADP+ + (-)-lariciresinol
   catalysed by: (+)-pinoresinol/(+)-lariciresinol reductase
4. 2 coniferyl alcohol radical => (+)-pinoresinol
   catalysed by: (+)-pinoresinol-forming dirigent protein psd-Fi2; (+)-pinoresinol-forming dirigent protein psd-Fi1 (needs or is activated by FMN, ammonium persulfate)
5. (+)-pinoresinol + NADPH + H+ => (+)-lariciresinol + NADP+
   catalysed by: (+)-pinoresinol/(+)-lariciresinol reductase
6. (-)-secoisolariciresinol + NAD+ => H+ + (3R,4R)-3,4-bis(4-hydroxy-3-methoxybenzyl)tetrahydro-2-furanol + NADH
   catalysed by: (-)-secoisolariciresinol dehydrogenase
7. NAD+ + (3R,4R)-3,4-bis(4-hydroxy-3-methoxybenzyl)tetrahydro-2-furanol => NADH + (-)-matairesinol + H+
   catalysed by: (-)-secoisolariciresinol dehydrogenase
8. O2 + 4 coniferyl alcohol => 4 coniferyl alcohol radical + 2 H2O
9. (-)-secoisolariciresinol + NADP+ => H+ + NADPH + (+)-lariciresinol
   catalysed by: (+)-pinoresinol/(+)-lariciresinol reductase
10. NADP+ + (+)-secoisolariciresinol => (-)-lariciresinol + H+ + NADPH
   catalysed by: (+)-pinoresinol/(+)-lariciresinol reductase

Pathway name: matairesinol biosynthesis

Identifier: PWY-5466
